Automatic matches of the figure's words to Homo sapiens gene names (unchecked): CD40, TRAF2, TRAF3, CYLD, TAB2, RELB

Caption: The role of CYLD in canonical and noncanonical NF-κB pathway. In the canonical NF-κB pathway, NF-κB dimmers such as p65/p50 are maintained in the cytoplasm by interaction with an IκBα protein. The binding of a ligand to a cell-surface receptor activates TAK1 which in turn activates an IKK complex, containing-α, -β, and NEMO, which is responsible for phosphorylation of IKK-β. IKK-β then phosphorylates IκB-α, leading to K48-ubiquitination and degradation of this protein. p65/p50 then freely enters the nucleus to turn on target genes. The noncanonical pathway is largely for the activation of p100/RelB complexes and differs from the classical pathway in that only certain receptor signals, activate this pathway and it proceeds through an IKK complex that contains two IKK-α subunits but not NEMO. In the noncanonical NF-κB pathway, receptor binding leads to activation of the NF-κB-inducing kinase NIK, which phosphorylates and activates an IKK-α complex that in turn phosphorylates IκB domain of p100, leading to its partial proteolysis and liberation of the p52/RelB complex. CYLD blocks canonical NF-κB pathway by the removal of Lys-63 ubiquitinated chains from activated TRAFs, RIP, NEMO, and BCL3.
Paper: Tumor Suppressor Function of CYLD in Nonmelanoma Skin Cancer. K. C. Masoumi, et al. J Skin Cancer. 2011;2011:614097. PMC3246786, F2
Pathway figure: The role of CYLD in canonical and noncanonical NFKB pathway
